galactarate hydro-lyase (5-dehydro-4-deoxy-D-glucarate-forming)
KEGG reaction R05608

## Equation
D-Galactarate <=> 5-Dehydro-4-deoxy-D-glucarate + H2O

## Compounds
* H2O (C00001, H2O)
* 5-Dehydro-4-deoxy-D-glucarate (C00679, C6H8O7)
* D-Galactarate (C00879, C6H10O8)

## Substrate-product pairs
* 5-Dehydro-4-deoxy-D-glucarate / D-Galactarate (RC00543)

## Pathways
* Ascorbate and aldarate metabolism (map00053)
* Metabolic pathways (map01100)

## Enzymes
* galactarate dehydratase (EC 4.2.1.42)

## Orthologs
* galactarate dehydratase (garD, K01708): E. coli garD
* L-talarate/galactarate dehydratase (talrD-galrD, K20023)

## Cross-references
* RHEA: 16008
